# Acronine (USAN/INN)
KEGG drug D02378

Properties
- Formula: C20H19NO3
- Exact mass: 321.1365
- Mol weight: 321.37

Efficacy
- Antineoplastic

Comment
- Same as: C10632

Cross-references
- CAS: 7008-42-6
- PubChem: 7849437
- ChEBI: 2437
- LigandBox: D02378
- J-GLOBAL: J8.881A
